Compound: Boric acid
KEGG compound C12486

## Properties
Formula: H3BO3
Exact mass: 62.0175
Mol weight: 61.84

## Reactions
Phenylboronic acid + Oxygen <=> Phenol + Boric acid (R07697, EC 1.14.-.-)

## Comment
Same as: D01089

## Cross-references
CAS: 10043-35-3
PubChem: 582876
ChEBI: 33118
PDB-CCD: BO3[PDBj]
NIKKAJI: J43.588K
